The Electricity/Wettability-controlled Dopamine Nanochannel (EW-DNC) Family (TC 1.D.206)

Transporter Classification Database family. Class 1: Channels/Pores; subclass 1.D: Non-Ribosomally Synthesized Channels.

The Electricity/Wettability-controlled Dopamine Nanochannel (EW-DNC) Family Achieving fast transmembrane transmission of molecules in organisms can now be achieved (Fang et al. 2023). Inspired by the transport of Dopmine (DA) in organisms, the DA transporter (DAT) binds to DA in a way that has a ring recognition (the recognition group is the tryptophan group). D-Tryptophan-pillar[5]arene (D-Trp-P5) functionalized conical nanochannel was constructed to achieve fast transmission of DA. The D-Trp-P5 functionalized nanochannel enabled specific wettability recognition of DA molecules and had great cycle stability. With the controlling of voltage to wettability, the transport flux of DA was up to 500 nmol cm-2 h-1 at -6 V, 17 times higher than that under positive voltages. In response to these results, a high-throughput DA transport device based on controlled electricity-wettability was provided (Fang et al. 2023).